Ganglioside NeuGc-LacNAc-GM1(NeuGc)(d18:1(4E))
==============================================

SwissLipids class SLM:000758507.
Synonyms: alpha-N-glycoloylneuraminosyl-(2->3)-beta-D-galactosyl-(1->4)-N-acetyl-beta-D-glucosaminyl-(1->3)-beta-D-galactosyl-(1->3)-N-acetyl-beta-D-galactosaminyl-(1->4)-[alpha-N-glycoloylneuraminosyl-(2->3)]-beta-D-galactosyl-(1->4)-beta-D-glucosyl-(1<->1')-ceramide(d18:1(4E))(2-)
Parent class: alpha-N-glycoloylneuraminosyl-(2->3)-beta-D-galactosyl-(1->4)-N-acetyl-beta-D-glucosaminyl-(1->3)-beta-D-galactosyl-(1->3)-N-acetyl-beta-D-galactosaminyl-(1->4)-[alpha-N-glycoloylneuraminosyl-(2->3)]-beta-D-galactosyl-(1->4)-beta-D-glucosyl-(11')-ceramide(2-)
Formula: C81H134N5O51R
SMILES: C([C@@H]([C@@H](/C=C/CCCCCCCCCCCCC)O)NC(*)=O)O[C@H]1[C@@H]([C@H]([C@@H]([C@H](O1)CO)O[C@H]2[C@@H]([C@H]([C@H]([C@H](O2)CO)O[C@H]3[C@@H]([C@H]([C@H]([C@H](O3)CO)O)O[C@H]4[C@@H]([C@H]([C@H]([C@H](O4)CO)O)O[C@H]5[C@@H]([C@H]([C@@H]([C@H](O5)CO)O[C@H]6[C@@H]([C@H]([C@H]([C@H](O6)CO)O)O[C@@]7(C[C@@H]([C@H]([C@@](O7)([C@@H]([C@@H](CO)O)O)[H])NC(CO)=O)O)C([O-])=O)O)O)NC(C)=O)O)NC(C)=O)O[C@@]8(C[C@@H]([C@H]([C@@](O8)([C@@H]([C@@H](CO)O)O)[H])NC(CO)=O)O)C([O-])=O)O)O)O
ChEBI: CHEBI:142104
Lipid structures in the class: 85